1-hydroxy-2-naphthoate hydroxylase
Rhea reaction RHEA:31271

Enzyme classification: EC 1.14.13.135, 1-hydroxy-2-naphthoate hydroxylase
Equation: 1-hydroxy-2-naphthoate + NADH + O2 + 2 H(+) = naphthalene-1,2-diol + CO2 + NAD(+) + H2O
Participants:
- 1-hydroxy-2-naphthoate: CHEBI:15992; formula C11H7O3, charge -1; SMILES O=C([O-])c1ccc2ccccc2c1O
- NADH [NADH(2−)]: CHEBI:57945; formula C21H27N7O14P2, charge -2; SMILES NC(=O)C1=CN([C@@H]2O[C@H](COP(=O)([O-])OP(=O)([O-])OC[C@H]3O[C@@H](n4cnc5c(N)ncnc54)[C@H](O)[C@@H]3O)[C@@H](O)[C@H]2O)C=CC1
- O2 [dioxygen]: CHEBI:15379; formula O2, charge 0; SMILES O=O
- 2 x H(+) [hydron]: CHEBI:15378; formula H, charge 1; SMILES [H+]
- naphthalene-1,2-diol: CHEBI:17435; formula C10H8O2, charge 0; SMILES Oc1ccc2ccccc2c1O
- CO2 [carbon dioxide]: CHEBI:16526; formula CO2, charge 0; SMILES O=C=O
- NAD(+) [NAD(1−)]: CHEBI:57540; formula C21H26N7O14P2, charge -1; SMILES NC(=O)c1ccc[n+]([C@@H]2O[C@H](COP(=O)([O-])OP(=O)([O-])OC[C@H]3O[C@@H](n4cnc5c(N)ncnc54)[C@H](O)[C@@H]3O)[C@@H](O)[C@H]2O)c1
- H2O [water]: CHEBI:15377; formula H2O, charge 0; SMILES O
Reaction SMILES (left to right): O=C([O-])C1=C/C=C2\C=CC=C\C2=C\1O.NC(=O)C1=CN([C@@H]2O[C@H](COP(=O)([O-])OP(=O)([O-])OC[C@H]3O[C@@H](N4C=NC5=C4N=CN=C5N)[C@H](O)[C@@H]3O)[C@@H](O)[C@H]2O)C=CC1.O=O.[H+].[H+]>>OC1=C(O)C2=CC=CC=C2C=C1.O=C=O.NC(=O)C1=CC=C[N+]([C@@H]2O[C@H](COP(=O)([O-])OP(=O)([O-])OC[C@H]3O[C@@H](N4C=NC5=C4N=CN=C5N)[C@H](O)[C@@H]3O)[C@@H](O)[C@H]2O)=C1.[H]O[H]
Status: approved, chemically balanced.
Gene Ontology function: GO:0018637 1-hydroxy-2-naphthoate hydroxylase activity
Cross-references: MetaCyc RXN-12763; KEGG R05632

Literature: PMID:21545490, PMID:20727010
